Reaction: 2 L-Ascorbate + Violaxanthin <-> 2 H2O + 2 L-Dehydroascorbate + Zeaxanthin (SABIO-RK)

Lactuca sativa: violaxanthin de-epoxidase (EC 1.23.5.1), VDE1 (Q40251). Source: Violaxanthin de-epoxidase. Lipid composition and substrate specificity (PMID 102251).
  Violaxanthin + L-Ascorbate => Zeaxanthin + H2O + L-Dehydroascorbate; tissue leaf; activated by 1,2-Diacyl-3-beta-D-galactosyl-sn-glycerol; rate law Michaelis-Menten; 26 °C; concentration(Violaxanthin) 5e-08 to 3.3e-07 M, concentration(L-Ascorbate) 0.03 M, Km(Violaxanthin) 4.9e-08 M
  Violaxanthin + L-Ascorbate => H2O + Zeaxanthin + L-Dehydroascorbate; tissue leaf; activated by 1,2-Diacyl-3-beta-D-galactosyl-sn-glycerol; rate law Michaelis-Menten; 26 °C; Km(Violaxanthin) 1.45e-07 M, concentration(L-Ascorbate) 0.03 M, concentration(Violaxanthin) 5e-08 to 3.3e-07 M
Lactuca sativa: violaxanthin de-epoxidase (EC 1.23.5.1), VDE1 (Q40251). Source: Membrane barriers and Mehler-peroxidase reaction limit the ascorbate available for violaxanthin de-epoxidase activity in intact chloroplasts (PMID 24311066).
  Violaxanthin + L-Ascorbate => L-Dehydroascorbate + Zeaxanthin + H2O; tissue leaf
  Violaxanthin + L-Ascorbate => Zeaxanthin + H2O + L-Dehydroascorbate; tissue leaf
  Violaxanthin + L-Ascorbate => Zeaxanthin + L-Dehydroascorbate + H2O; tissue leaf
  Violaxanthin + L-Ascorbate => H2O + Zeaxanthin + L-Dehydroascorbate; tissue leaf
  Violaxanthin + L-Ascorbate => H2O + L-Dehydroascorbate + Zeaxanthin; tissue leaf
  L-Ascorbate + Violaxanthin => H2O + L-Dehydroascorbate + Zeaxanthin; tissue leaf
  L-Ascorbate + Violaxanthin => L-Dehydroascorbate + Zeaxanthin + H2O; tissue leaf
  L-Ascorbate + Violaxanthin => L-Dehydroascorbate + Zeaxanthin + H2O; tissue leaf; inhibited by H2O2
  Violaxanthin + L-Ascorbate => Zeaxanthin + H2O + L-Dehydroascorbate; tissue leaf; inhibited by H2O2
  L-Ascorbate + Violaxanthin => H2O + Zeaxanthin + L-Dehydroascorbate; tissue leaf
  Violaxanthin + L-Ascorbate => L-Dehydroascorbate + H2O + Zeaxanthin; tissue leaf; inhibited by H2O2
  L-Ascorbate + Violaxanthin => L-Dehydroascorbate + H2O + Zeaxanthin; tissue leaf
  L-Ascorbate + Violaxanthin => H2O + Zeaxanthin + L-Dehydroascorbate; tissue leaf; rate law Michaelis-Menten; 25 °C; concentration(L-Ascorbate) 0.0001 to 0.1 M, Km(L-Ascorbate) 0.0031 M
Lactuca sativa: violaxanthin de-epoxidase (EC 1.23.5.1), VDE1 (Q40251). Source: Light-induced de-epoxidation of violaxanthin in lettuce chloroPLASTS. III. Reaction kinetics and effect of light intensity on de-epoxidase activity and substrate availability (PMID 4414482).
  L-Ascorbate + Violaxanthin => H2O + L-Dehydroascorbate + Zeaxanthin; tissue leaf
Lactuca sativa: violaxanthin de-epoxidase (EC 1.23.5.1), VDE1 (Q40251). Source: Violaxanthin de-epoxidase (PMID 8742341).
  Violaxanthin + L-Ascorbate => L-Dehydroascorbate + Zeaxanthin + H2O; tissue leaf; activated by 1,2-Diacyl-3-beta-D-galactosyl-sn-glycerol; rate law Michaelis-Menten; concentration(1,2-Diacyl-3-beta-D-galactosyl-sn-glycerol) 9e-06 M, concentration(L-Ascorbate) 0.03 M, Km(Violaxanthin) 3.52e-07 M
  Violaxanthin + L-Ascorbate => Zeaxanthin + H2O + L-Dehydroascorbate; tissue leaf; activated by 1,2-Diacyl-3-beta-D-galactosyl-sn-glycerol; rate law Michaelis-Menten; concentration(L-Ascorbate) 0 to 0.03 M, concentration(1,2-Diacyl-3-beta-D-galactosyl-sn-glycerol) 9e-06 M, concentration(Violaxanthin) 3.3e-07 M, Km(L-Ascorbate) 0.0044 M